Transcription factor: SMARCE1 (SWI/SNF related BAF chromatin remodeling complex subunit E1)
Species: Homo sapiens
Database: CollecTRI
Content: signed transcription factor to target gene interactions collected from curated and text-mined resources

Targets with no sign in the literature, counted as activated by default (4):
- SMARCB1 (SWI/SNF related BAF chromatin remodeling complex subunit B1): ExTRI; PMID 19785031
- SMARCA4 (SWI/SNF related BAF chromatin remodeling complex subunit ATPase 4): ExTRI; PMID 18238828, 19785031
- MYOG (myogenin): ExTRI; PMID 21543328
- MYOD1 (myogenic differentiation 1): ExTRI; PMID 21543328
